Organism: Clostridia-3
Source: RegPrecise 3
Regulator type: Transcription factor
Regulation mode: repressor
Genomes: Dorea longicatena DSM 13814 (3 genes); Clostridium scindens ATCC 35704 (2 genes); Ruminococcus gnavus ATCC 29149 (2 genes); Clostridium bolteae ATCC BAA-613 (3 genes); Bryantella formatexigens DSM 14469 (3 genes); Bacteroides pectinophilus ATCC 43243 (3 genes); Clostridium nexile DSM 1787 (1 genes); Eubacterium rectale ATCC 33656 (2 genes); Eubacterium eligens ATCC 27750 (3 genes); Roseburia intestinalis L1-82 (3 genes); Clostridiales bacterium 1_7_47_FAA (3 genes)
Most common sites: CATATGAACAATCATTCATATG, CATATGAATAACTGTTCATATA, CATATGAATAACTGTTCATATG, CATATGAACAGCTATTCATGTG, CATATGAATAAATGTTCATATG, CATATGAATGATTGTTCATATG

Regulated gene orthologs, most conserved first:
- cadA (Lead, cadmium, zinc and mercury transporting ATPase (EC 3.6.3.3) (EC 3.6.3.5); Copper-translocating P-type ATPase (EC 3.6.3.4)): 11 of 11 genomes (DORLON_02326, CLOSCI_04034, RUMGNA_00975, CLOBOL_01422, BRYFOR_04020, BACPEC_01958, CLONEX_04065, EUBREC_2968, EUBELI_01433, ROSINTL182_01062, Cbac1_010100022162)
- czrA (Cadmium-dependent transcriptuin regulator, ArsR family): 9 of 11 genomes (DORLON_02325, CLOSCI_04035, RUMGNA_00977, CLOBOL_01424, BRYFOR_04021, BACPEC_01959, EUBELI_01432, ROSINTL182_01065, Cbac1_010100022152)
- PF00403 (Heavy-metal-associated domain): 8 of 11 genomes (DORLON_02327, CLOBOL_01423, BRYFOR_04019, BACPEC_01957, EUBREC_2969, EUBELI_01434, ROSINTL182_01064, Cbac1_010100022157)

Regulog: CzrA - Clostridia-3
Biological process: Zinc resistance; Nickel resistance; Copper resistance; Cobalt resistance; Cadmium resistance
Effector: Zinc ion, (Zn2+); Silver ion, (Ag+); Nickel ion, (Ni2+); Copper ion, (Cu2+); Cobalt ion, (Co2+); Cadmium, ion (Cd2+)
Regulator family: ArsR
